Copper metabolism
Organism: Homo sapiens. WikiPathways WP5189.
Classified as: Wilson disease; X-linked distal spinal muscular atrophy 3; MEDNIK syndrome; occipital horn syndrome; enterocyte; hepatocyte; copper homeostasis pathway; Menkes disease

This pathway shows copper metabolism and translocation for two cell types (enterocytes and hepatocytes), as well as associated disorders for transportation of copper to vesicles.
Copper is an essential trace element required for the functioning of metalloenzymes. Copper is ingested through diet, absorbed by enterocytes in the intestinal walls, and sent to hepatocytes via the hepatic portal system. 

This pathway model was constructed using chapter 39 of the book "Physician's Guide to the Diagnosis, Treatment, and Follow-Up of Inherited Metabolic Diseases (first edition)" by Blau (ISBN 3642403360)

Steps of the pathway (the order is not curated; it follows the arrows of the diagram):
1. Cu²⁺ -> Cu⁺ (catalysed by Reductase)
2. Cu²⁺ is linked to Cu²⁺ [enterocyte] (catalysed by DMT1 (SLC11A2))
3. Cu⁺ is linked to Cu⁺ [enterocyte] (catalysed by CTR1 (SLC31A1) [enterocyte])
4. Cu⁺ [enterocyte] is linked to Cu⁺ [vesicle] (catalysed by ATP7A [enterocyte]; linked disease: X-linked distal spinal muscular atrophy, Occipital horn syndrome, Menkes disease)
5. Cu⁺ [vesicle] is linked to Cu⁺
6. Cu²⁺ is linked to Cu²⁺ [hepatocyte] (catalysed by DMT1 (SLC11A2) [hepatocyte])
7. Cu⁺ is linked to Cu⁺ [hepatocyte] (catalysed by CTR1 (SLC31A1) [hepatocyte])
8. Cu⁺ [hepatocyte] is linked to Cu⁺ [vesicle] (catalysed by ATP7B [hepatocyte]; linked disease: Wilson disease, MEDNIK syndrome)

Gene products (4): ATP7A, ATP7B, SLC11A2, SLC31A1

Small molecules: Cu²⁺, Cu⁺

Diagram labels: Bile; vesicle; Enterocyte; Hepatocyte; Blood
Notes on components:
- DMT1 (SLC11A2): SLC11A2 is the gene for DMT1 used in copper uptake
- Reductase: The reductase used for copper reduction prior to entering the cell via CTR1 channels for mammals are unknown (5). Two possible RHEA IDs: 22149 and 18702
- CTR1 (SLC31A1): obtained from SLC31A1
Literature for components:
- Reductase: PMID 35090891
References:
- Martinelli D et al. (2013) MEDNIK syndrome: a novel defect of copper metabolism treatable by zinc acetate therapy. Brain. PMID 23423674
- Bertini I et al. (2008) Menkes disease. Cell Mol Life Sci. PMID 17989919
- Yasmeen S et al. (2014) Occipital horn syndrome and classical Menkes Syndrome caused by deep intronic mutations, leading to the activation of ATP7A pseudo-exon. Eur J Hum Genet. PMID 24002164
- Kar S et al. (2022) Copper(II) import and reduction are dependent on His-Met clusters in the extracellular amino terminus of human copper transporter-1. J Biol Chem. PMID 35090891
- Członkowska A et al. (2018) Wilson disease. Nat Rev Dis Primers. PMID 30190489